MNXR137250: D-3-hydroxyacyl-CoA dehydrogenase

Reaction: 3-hydroxydecanoyl-CoA (MNXM10026) + NAD(+) (MNXM8) = 3-keto-decanoyl-CoA (MNXM10048) + NADH (MNXM10)
Not balanced or not checked.

The same reaction in each source database:
- ModelSEED rxn12969 (D-3-hydroxyacyl-CoA dehydrogenase; FOX2_5): NAD + 3-hydroxydecanoyl-CoA = NADH + H+ + 3-keto-decanoyl-CoA
